DGKE, diacylglycerol kinase, epsilon 64kDa (Macaca mulatta)

Lipid-related gene in the LIPID MAPS Proteome Database (LMP014007). Gene ID 712450.

Alternate names: diacylglycerol kinase, epsilon 64kDa;
Map Location: chromosome:16